Organism: Mus musculus
Source: MouseCyc (gene list; steps from MetaCyc)

Steps:
1. ammonium + L-glutamate + ATP => H+ + L-glutamine + ADP + phosphate (EC 6.3.1.2)

Genes (3): Glul, Glns-ps1, Lgsn

The pathway described above is: glutamine biosynthesis I

Identifier: GLNSYN-PWY
Synonyms: L-glutamine - L-glutamate pathway
Pathway class: Ammonia Assimilation; L-glutamine Biosynthesis
Part of: ammonia assimilation cycle I
Linked pathways: L-glutamate -> L-glutamate Biosynthesis
Expected taxonomic range: Eukaryota; Bacteria; Archaea
References: PMID 16237031, 8096645, 16884924, 17020556, 11585846

Summary (from the reference record of this pathway):
General background

The amino acid glutamine is a constituent of proteins and a nitrogen donor for many biosynthetic reactions, including the biosynthesis of amino acids, purines, pyrimidines, glucosamime and carbamoyl phosphate. The biosynthesis of glutamine is catalyzed by glutamine synthetase, a key enzyme of nitrogen metabolism found in all domains of life. Phylogenetic analysis of glutamine synthetase genes has suggested that they are among the oldest functioning genes in the history of evolution [PMID 8096645]. In microorganisms and plants, glutamine synthetase (also known as GS) has a role in ammonia assimilation in combination with glutamate synthase (glutamine: α-oxoglutarate aminotransferase, or GOGAT) as indicated by the pathway links and pathways ammonia assimilation cycle III and superpathway of ammonia assimilation (plants)). This is known as the GS/GOGAT pathway [Gottschalk86].

About this pathway

Three types of glutamine synthetases have been described, differing in number of subunits. The active site residues of all three types are conserved.

Glutamine synthetase type I is found mostly in bacteria and archaea, including Escherichia coli K-12 and Salmonella enterica enterica serovar Typhimurium (reviewed in [PMID 11585846]). It is a well-studied homododecamer built from two back-to-back hexameric rings.

Glutamine synthetase type II is found mostly in eukaryotes and some soil bacteria, but it has also been described in the halophilic archaeon Haloferax mediterranei [PMID 17020556, 16884924]. It is a homooctamer.

Glutamine synthetase type III has been described in anaerobic bacteria (such as Ruminococcus albus 8) and cyanobacteria, and is generally a homohexamer [PMID 16237031].
